Curated chemical-gene interactions, Comparative Toxicogenomics Database
Organism: Mus musculus

The compound results in increased expression of mRNA:
- Cxcl1, Cxcl2, Ddit3, Gadd45a, Hmox1, Mt1, Nfe2l2, Slco1b2 (PMID 25280775)

Interactions in context:
- KEAP1 gene mutant form inhibits the reaction [the compound results in increased expression of CXCL1 mRNA] (PMID 25280775)
- [KEAP1 gene mutant form results in decreased susceptibility to the compound] which results in decreased expression of CXCL1 mRNA (PMID 25280775)
- NFE2L2 gene mutant form promotes the reaction [the compound results in increased expression of CXCL1 mRNA] (PMID 25280775)
- [NFE2L2 gene mutant form results in increased susceptibility to the compound] which results in increased expression of CXCL1 mRNA (PMID 25280775)
- Oleanolic Acid inhibits the reaction [the compound results in increased expression of CXCL1 mRNA] (PMID 25280775)
- KEAP1 gene mutant form inhibits the reaction [the compound results in increased expression of CXCL2 mRNA] (PMID 25280775)
- [KEAP1 gene mutant form results in decreased susceptibility to the compound] which results in decreased expression of CXCL2 mRNA (PMID 25280775)
- NFE2L2 gene mutant form promotes the reaction [the compound results in increased expression of CXCL2 mRNA] (PMID 25280775)
- [NFE2L2 gene mutant form results in increased susceptibility to the compound] which results in increased expression of CXCL2 mRNA (PMID 25280775)
- Oleanolic Acid inhibits the reaction [the compound results in increased expression of CXCL2 mRNA] (PMID 25280775)
- KEAP1 gene mutant form inhibits the reaction [the compound results in increased expression of DDIT3 mRNA] (PMID 25280775)
- [KEAP1 gene mutant form results in decreased susceptibility to the compound] which results in decreased expression of DDIT3 mRNA (PMID 25280775)
- NFE2L2 gene mutant form promotes the reaction [the compound results in increased expression of DDIT3 mRNA] (PMID 25280775)
- [NFE2L2 gene mutant form results in increased susceptibility to the compound] which results in increased expression of DDIT3 mRNA (PMID 25280775)
- Oleanolic Acid inhibits the reaction [the compound results in increased expression of DDIT3 mRNA] (PMID 25280775)
- KEAP1 gene mutant form inhibits the reaction [the compound results in increased expression of GADD45A mRNA] (PMID 25280775)
- [KEAP1 gene mutant form results in decreased susceptibility to the compound] which results in decreased expression of GADD45A mRNA (PMID 25280775)
- NFE2L2 gene mutant form promotes the reaction [the compound results in increased expression of GADD45A mRNA] (PMID 25280775)
- [NFE2L2 gene mutant form results in increased susceptibility to the compound] which results in increased expression of GADD45A mRNA (PMID 25280775)
- Oleanolic Acid inhibits the reaction [the compound results in increased expression of GADD45A mRNA] (PMID 25280775)
- KEAP1 gene mutant form inhibits the reaction [the compound results in increased expression of HMOX1 mRNA] (PMID 25280775)
- [KEAP1 gene mutant form results in decreased susceptibility to the compound] which results in decreased expression of HMOX1 mRNA (PMID 25280775)
- NFE2L2 gene mutant form promotes the reaction [the compound results in increased expression of HMOX1 mRNA] (PMID 25280775)
- [NFE2L2 gene mutant form results in increased susceptibility to the compound] which results in increased expression of HMOX1 mRNA (PMID 25280775)
- Oleanolic Acid inhibits the reaction [the compound results in increased expression of HMOX1 mRNA] (PMID 25280775)
- KEAP1 gene mutant form results in decreased susceptibility to the compound (PMID 25280775)
- [KEAP1 gene mutant form results in decreased susceptibility to the compound] which results in increased expression of MT1 mRNA (PMID 25280775)
- [KEAP1 gene mutant form results in decreased susceptibility to the compound] which results in increased expression of SLCO1B2 mRNA (PMID 25280775)
- the compound promotes the reaction [KEAP1 gene mutant form results in increased expression of NFE2L2 mRNA] (PMID 25280775)
- the compound promotes the reaction [KEAP1 gene mutant form results in increased expression of NQO1 mRNA] (PMID 25280775)
- [NFE2L2 gene mutant form results in increased susceptibility to the compound] which results in decreased expression of MT1 mRNA (PMID 25280775)
- Oleanolic Acid promotes the reaction [the compound results in increased expression of MT1 mRNA] (PMID 25280775)
- NFE2L2 gene mutant form results in increased susceptibility to the compound (PMID 25280775)
- [NFE2L2 gene mutant form results in increased susceptibility to the compound] which results in increased expression of SLCO1B2 mRNA (PMID 25280775)
- Oleanolic Acid promotes the reaction [the compound results in increased expression of NFE2L2 mRNA] (PMID 25280775)
- the compound promotes the reaction [Oleanolic Acid results in increased expression of NFE2L2 mRNA] (PMID 25280775)
- the compound promotes the reaction [Oleanolic Acid results in increased expression of NQO1 mRNA] (PMID 25280775)
- Oleanolic Acid inhibits the reaction [the compound results in increased expression of SLCO1B2 mRNA] (PMID 25280775)
- SLCO1B2 protein affects the susceptibility to the compound (PMID 18296417)
- SLCO1B2 protein results in increased uptake of the compound (PMID 25280775)

Effects on cell and tissue processes:
- [NFE2L2 gene mutant form results in increased susceptibility to the compound] which results in decreased cellular lipid catabolic process, in Liver (PMID 25280775)
- [NFE2L2 gene mutant form results in increased susceptibility to the compound] which results in increased cellular lipid catabolic process, in Liver (PMID 25280775)

Compound: Phalloidine (MeSH D010590)
